MNXR180517: Nucleoside Diphosphate Kinase

Reaction: ATP + Uracil Diphosphate = ADP + Uracil Triphosphate
Not balanced or not checked.
EC numbers: 2.7.4.6 (nucleoside-diphosphate kinase)

The same reaction in each source database:
- ModelSEED rxn34032 (Nucleoside Diphosphate Kinase; JM_Cre_438): ATP + Uracil Diphosphate = ADP + Uracil Triphosphate
- ModelSEED rxn34033 (Nucleoside Diphosphate Kinase; JM_Cre_440): ATP + Uracil Diphosphate = ADP + Uracil Triphosphate
- ModelSEED rxn34034 (Nucleoside Diphosphate Kinase; JM_Cre_442): ATP + Uracil Diphosphate = ADP + Uracil Triphosphate
